# KLF2 (KLF transcription factor 2)

Organism: Homo sapiens
Source: TRRUST v2
Content: regulatory links found by sentence-based text mining and checked by hand

Activated targets (4):
- CCR5 (C-C motif chemokine receptor 5): PMID 22988032
- CDKN1A (cyclin dependent kinase inhibitor 1A): PMID 15361832
- NOS3 (nitric oxide synthase 3): PMID 22987017
- THBD (thrombomodulin): PMID 19661484

Repressed targets (4):
- FABP5 (fatty acid binding protein 5): PMID 20424164
- CXCR4 (C-X-C motif chemokine receptor 4): PMID 19671192
- PPARG (peroxisome proliferator activated receptor gamma): PMID 20693579
- WEE1 (WEE1 G2 checkpoint kinase): PMID 15735666

Targets, direction not stated (3):
- CCR7 (C-C motif chemokine receptor 7): PMID 20146713
- IL2 (interleukin 2): PMID 16116194
- SELL (selectin L): PMID 20146713
